ModelSEED biochemistry: EC 2.4.99

49 reactions.

CMP-N-acetylneuraminate:alpha-N-acetylneuraminyl-2,3-beta-D-galactoside alpha-2,8-N-acetylneuraminyltransferase (rxn03184): CMP-N-acetylneuraminate + GD1a <=> CMP + H+ + GT1a. EC 2.4.99.-, 2.4.99.8; KEGG R04660, R05943; MetaCyc RXN-18280; Rhea 41768, 41769, 41770, 41771; also called CMP-N-acetylneuraminate:alpha-N-acetylneuraminyl-2,3-beta-D-; galactoside alpha-2,8-N-acetylneuraminyltransferase
R05114 (rxn03464): CMP-N-acetylneuraminate + GT1b <=> CMP + H+ + GQ1. EC 2.4.99.-; KEGG R05114; MetaCyc RXN-18281; Rhea 41772, 41773, 41774, 41775
S-adenosylmethionine:tRNA ribosyltransferase-isomerase (rxn25988): S-Adenosyl-L-methionine + tRNA-with-7-aminomethyl-7-deazaguanine <=> L-Methionine + H+ + Adenine + tRNAs-containing-epoxy-quenosine. EC 2.4.99.-, 2.4.99.17; MetaCyc RXN0-1342
unnamed reaction (rxn45144): Lipid IV(A) + CMP-8-amino-3,8-dideoxy-alpha-D-manno-octulosonate <=> CMP + H+ + alpha-Kdo8N-(2->6)-lipid IVA. EC 2.4.99.-; MetaCyc RXN-16749
CMP-N-acetylneuraminate:beta-D-galactosyl-1,4-N-acetyl-beta-D--glucosamine alpha-2,6-N-acetylneuraminyltransferase (rxn03124): CMP + H+ + alpha-N-Acetylneuraminyl-2,6-beta-D-galactosyl-1,4-N-acetyl-beta-D- glucosamine => CMP-N-acetylneuraminate + N-Acetyllactosamine. EC 2.4.99.1; KEGG R04532; MetaCyc 2.4.99.1-RXN; Rhea 11836, 11837, 11838, 11839; also called CMP-N-acetylneuraminate:beta-D-galactosyl-(1->4)-N-acetyl-beta-D-glucosamine alpha-(2->6)-N-acetylneuraminyltransferase; CMP-N-acetylneuraminate:beta-D-galactosyl-1,4-N-acetyl-beta-D--; CMP-N-acetylneuraminate:beta-D-galactosyl-1,4-N-acetyl-beta-D-glucosamine alpha-2,6-N-acetylneuraminyltransferase; beta-galactoside alpha-2,6-sialyltransferase
CMP-N-acetylneuraminate:beta-D-galactosyl-1,4-N-acetyl-beta-D-glucosamine alpha-2,6-N-acetylneuraminyltransferase (rxn03862): CMP-N-acetylneuraminate + beta-D-Galactosyl-1,4-N-acetyl-D-glucosaminyl-glycoprotein <=> CMP + H+ + alpha-N-Acetylneuraminyl-2,6-beta-D-galactosyl-1,4-N-acetyl-D- glucosaminyl-glycoprotein. EC 2.4.99.1; KEGG R05580; also called CMP-N-acetylneuraminate:beta-D-galactosyl-1,4-N-acetyl-beta-D-; glucosamine alpha-2,6-N-acetylneuraminyltransferase
unnamed reaction (rxn40546): CMP-N-acetylneuraminate + Beta-D-Galactosides <=> CMP + H+ + alpha-N-Acetylneuraminyl-2,6-beta-D-galactosyl-1,4-N-acetyl-beta-D- glucosamine. EC 2.4.99.1; MetaCyc RXN-18268; not balanced as written (MI:C:8/H:14/N:1/O:5/R:-1)
R05116 (rxn03466): CMP-N-acetylneuraminate + GD1b <=> CMP + H+ + GT1b. EC 2.4.99.2, 2.4.99.4; KEGG R05116, R05949; MetaCyc RXN-18279; Rhea 47572, 47573, 47574, 47575
CMP-N-acetylneuraminate:D-galactosyl-N-acetyl-D-galactosaminyl-(N-acetylneuraminyl)-D-galactosyl-D-glucosylceramide N-acetylneuraminyltransferase (rxn06758): CMP-N-acetylneuraminate + GM1 <=> CMP + H+ + GD1a. EC 2.4.99.2, 2.4.99.4; KEGG R04648, R05942; Rhea 18021, 18022, 18023, 18024; also called CMP-N-acetylneuraminate:D-galactosyl-N-acetyl-D-galactosaminyl-(N-; N-acetylneuraminyltransferase; acetylneuraminyl)-D-galactosyl-D-glucosylceramide
CMP-N-acetylneuraminate:D-galactosyl-N-acetyl-D-galactosaminyl-(N-acetylneuraminyl)-D-galactosyl-D-glucosylceramide N-acetylneuraminyltransferase (rxn17631): CMP-N-acetylneuraminate + CPD-7188 <=> CMP + H+ + GD1a. EC 2.4.99.2; MetaCyc 2.4.99.2-RXN; also called CMP-N-acetylneuraminate:D-galactosyl-N-acetyl-D-galactosaminyl-(N-acetylneuraminyl)-D-galactosyl-D-glucosyl(1&harr,1)ceramide N-acetylneuraminyltransferase; CMP-N-acetylneuraminate:D-galactosyl-N-acetyl-D-galactosaminyl-(N-acetylneuraminyl)-D-galactosyl-D-glucosyl-(1&harr,1)-ceramide N-acetylneuraminyltransferase; monosialoganglioside sialyltransferase
alpha-N-acetylgalactosaminide alpha-2,6-sialyltransferase (rxn17632): CMP-N-acetylneuraminate + Glycano-1,3-(N-acetyl-alpha-D-galactosaminyl)-glycoprotein <=> CMP + H+ + glycano-(2,6-alpha-N-acetylneuraminyl)-(N-acetyl-D-galactosaminyl)-glycoprotein. EC 2.4.99.3; MetaCyc 2.4.99.3-RXN; also called CMP-N-acetylneuraminate:glycano-1,3-(N-acetyl-alpha-D-galactosaminyl)-glycoprotein alpha-2,6-N-acetylneuraminyltransferase
unnamed reaction (rxn46193): CMP-N-acetylneuraminate + beta-D-Galactosyl-1,3-N-acetyl-D-galactosaminyl-R <=> CMP + H+ + beta-D-galactosyl-(1->3)-[(2->6)-N-acetyl-alpha-neuraminyl]-(N-acetyl-D-galactosaminyl)-R. EC 2.4.99.3; MetaCyc RXN-15270
CMP-N-acetylneuraminate:beta-D-galactoside alpha-2,3-N-acetylneuraminyltransferase (rxn06740): CMP-N-acetylneuraminate + beta-D-Galactosyl-1,3-N-acetyl-D-galactosaminyl-R <=> CMP + H+ + alpha-N-Acetylneuraminyl-2,3-beta-D-galactosyl-1,3-N-acetyl-alpha-D- galactosaminyl-R. EC 2.4.99.4; KEGG R04590; also called CMP-N-acetylneuraminate:beta-D-galactoside; alpha-2,3-N-acetylneuraminyltransferase; not balanced as written (MI:C:3/H:4/N:1/O:1/R:2|CI:1)
CMP-N-acetylneuraminate:beta-D-galactoside alpha-(2->3)-N-acetylneuraminyl-transferase (rxn17633): CMP-N-acetylneuraminate + BETA-D-GALACTOSYL-ETCETERA-GALACTOSAMINY <=> CMP + H+ + alpha-N-Acetylneuraminyl-2,3-beta-D-galactosyl-1,3-N-acetyl-alpha-D- galactosaminyl-R. EC 2.4.99.4; MetaCyc 2.4.99.4-RXN; also called CMP-N-acetylneuraminate:beta-D-galactoside alpha-2,3-N-acetylneuraminyl-transferase; beta-galactoside alpha-2,3-sialyltransferase; not balanced as written (MI:C:3/H:4/N:1/O:1/R:2|CI:1)
unnamed reaction (rxn44774): CMP-N-acetylneuraminate + beta-D-Galactosyl-1,3-N-acetyl-D-galactosaminyl-R <=> CMP + H+ + alpha-N-acetylneuraminyl-(2->3)-beta-D-galactosyl-(1->3)-N-acetyl-D-galactosaminyl-R. EC 2.4.99.4; MetaCyc 2.4.99.3-RXN; Rhea 21616, 21617, 21618, 21619
CMP-N-acetylneuraminate:1,2-diacyl-3-beta-D-galactosyl-sn-glycerol N-acetylneuraminyltransferase (rxn06388): CMP-N-acetylneuraminate + MGDG <=> CMP + H+ + 1,2-Diacyl-3-[3-(alpha-D-N-acetylneuraminyl)-beta-D-galactosyl]-sn- glycerol. EC 2.4.99.5; KEGG R03468; also called CMP-N-acetylneuraminate:1,2-diacyl-3-beta-D-galactosyl-sn-glycerol; N-acetylneuraminyltransferase
galactosyldiacylglycerol alpha-2,3-sialyltransferase (rxn17634): CMP-N-acetylneuraminate + D-Galactosyl-12-diacyl-glycerols <=> CMP + H+ + 12-DIACYL-3-3-ETCETERA-GLYCEROL. EC 2.4.99.5; MetaCyc 2.4.99.5-RXN; also called CMP-N-acetylneuraminate:1,2-diacyl-3-beta-D-galactosyl-sn-glycerol N-acetylneuraminyltransferase
CMP-N-acetylneuraminate:beta-D-galactosyl-1,4-N-acetyl-D-glucosaminyl-glycoprotein alpha-2,3-N-acetylneuraminyltransferase (rxn03151): CMP-N-acetylneuraminate + beta-D-Galactosyl-1,4-N-acetyl-D-glucosaminyl-glycoprotein <=> CMP + H+ + alpha-N-Acetylneuraminyl-2,3-beta-D-galactosyl-1,4-N-acetyl-D- glucosaminyl-glycoprotein. EC 2.4.99.6; KEGG R04596; MetaCyc 2.4.99.6-RXN; Rhea 52316, 52317, 52318, 52319; also called CMP-N-acetylneuraminate:beta-D-galactosyl-1,4-N-acetyl-D-; glucosaminyl-glycoprotein alpha-2,3-N-acetylneuraminyltransferase
CMP-N-acetylneuraminate:beta-D-galactosyl-(1->4)-N-acetyl-D-glucosaminyl-glycoprotein alpha-(2->3)-N-acetylneuraminyltransferase (rxn17635): CMP-N-acetylneuraminate + B-D-Gal-14-B-D-NAcGln-Glglycopeptides <=> CMP + alpha-N-Acetylneuraminyl-2,3-beta-D-galactosyl-1,4-N-acetyl-D- glucosaminyl-glycoprotein. EC 2.4.99.6; MetaCyc 2.4.99.6-RXN; also called CMP-N-acetylneuraminate:beta-D-galactosyl-1,4-N-acetyl-D-glucosaminyl-glycoprotein alpha-2,3-N-acetylneuraminyltransferase; N-acetyllactosaminide alpha-2,3-sialyltransferase; SiaT; alpha2->3 sialyltransferase; not balanced as written (MI:C:-14/H:-24/N:-1/O:-10|CI:-1)
unnamed reaction (rxn41967): CMP-N-acetylneuraminate + Neolactohexaosylceramides <=> CMP + H+ + Sialyl-23-neolactohexaosylceramides. EC 2.4.99.6; MetaCyc RXN-18312
CMP-N-acetylneuraminate:(alpha-N-acetylneuraminyl-2,3-beta-D-galactosyl-1,3)-N-acetyl-D-galactosaminide alpha-2,6-N-acetylneuraminyltransferase (rxn03170): CMP-N-acetylneuraminate + alpha-N-Acetylneuraminyl-2,3-beta-D-galactosyl-1,3-N-acetyl-D- galactosaminyl-R <=> CMP + H+ + alpha-N-Acetylneuraminyl-2,3-beta-D-galactose-1,3-(alpha-N- acetylneuraminyl-2,6)-N-acetyl-D-galactosaminyl-R. EC 2.4.99.7; KEGG R04635; also called CMP-N-acetylneuraminate:(alpha-N-acetylneuraminyl-2,3-beta-D-; alpha-2,6-N-acetylneuraminyltransferase; galactosyl-1,3)-N-acetyl-D-galactosaminide
alpha-N-acetylneuraminyl-2,3-beta-galactosyl-1,3-N-acetyl-galactosaminide alpha-2,6-sialyltransferase (rxn17636): CMP-N-acetylneuraminate + alpha-N-acetylneuraminyl-(2->3)-beta-D-galactosyl-(1->3)-N-acetyl-D-galactosaminyl-R <=> CMP + H+ + alpha-N-acetylneuraminyl-(2->3)-beta-D-galactose-(1->3)-(alpha-N-acetylneuraminyl-(2->6))-N-acetyl-D-galactosaminyl-R. EC 2.4.99.7; MetaCyc 2.4.99.7-RXN; also called (alpha-N-acetylneuraminyl-2,3-beta-galactosyl-1,3)-N-acetyl-galactosaminide 6-alpha-sialyltransferase; CMP-N-acetylneuraminate:(alpha-N-acetylneuraminyl-2,3-beta-D-galactosyl-1,3)-N-acetyl-D-galactosaminide alpha-2,6-N-acetylneuraminyl-transferase; CMP-N-acetylneuraminate:N-acetyl-alpha-neuraminyl-(2->3)-beta-D-galactosyl-(1->3)- N-acetyl-D-galactosaminide galactosamine-6-alpha-N-acetylneuraminyltransferase; SIAT7
R04661 (rxn03185): CMP-N-acetylneuraminate + GD1a <=> CMP + H+ + GT1b. EC 2.4.99.8; KEGG R04661, R06000
R05113 (rxn03463): CMP-N-acetylneuraminate + GT1a <=> CMP + H+ + GQ1. EC 2.4.99.8; KEGG R05113
CMP-N-acetylneuraminate:alpha-N-acetylneuraminyl-2,3-beta-D-galactoside alpha-2,8-N-acetylneuraminyltransferase (rxn06728): CMP-N-acetylneuraminate + alpha-N-Acetylneuraminyl-2,3-beta-D-galactosyl-R <=> CMP + H+ + alpha-N-Acetylneuraminyl-2,8-alpha-N-acetylneuraminyl-2,3-beta-D- galactosyl-R. EC 2.4.99.8; KEGG R04564; MetaCyc 2.4.99.8-RXN; Rhea 19313, 19314, 19315, 19316; also called CMP-N-acetylneuraminate:alpha-N-acetylneuraminyl-(2->3)-beta-D-galactoside alpha-(2->8)-N-acetylneuraminyltransferase; CMP-N-acetylneuraminate:alpha-N-acetylneuraminyl-2,3-beta-D-; CMP-NeuAc:LM1(alpha2-8) sialyltranferase; GD3 synthase
CMP-N-acetylneuraminate:alpha-N-acetylneuraminyl-2,3-beta-D-galactoside alpha-2,8-N-acetylneuraminyltransferase (rxn06735): CMP-N-acetylneuraminate + GM3 <=> CMP + H+ + GD3. EC 2.4.99.8; KEGG R04583, R05940; MetaCyc RXN-18275; Rhea 41760, 41761, 41762, 41763; also called CMP-N-acetylneuraminate:alpha-N-acetylneuraminyl-2,3-beta-D-; galactoside alpha-2,8-N-acetylneuraminyltransferase
R04632 (rxn06750): CMP-N-acetylneuraminate + GM2 <=> CMP + H+ + GD2. EC 2.4.99.8; KEGG R04632, R06009
R04649 (rxn06759): CMP-N-acetylneuraminate + GM1 <=> CMP + H+ + GD1b. EC 2.4.99.8; KEGG R04649, R06005
CMP-N-acetylneuraminate:lactosylceramide alpha-2,3-N-acetylneuraminyltransferase (rxn06748): CMP-N-acetylneuraminate + GA2 <=> CMP + H+ + GM2. EC 2.4.99.9; KEGG R04630, R06007; Rhea 48416, 48417, 48418, 48419; also called CMP-N-acetylneuraminate:lactosylceramide; alpha-2,3-N-acetylneuraminyltransferase
CMP-N-acetylneuraminate:alpha-N-acetylneuraminyl-2,3-beta-D-galactoside alpha-2,8-N-acetylneuraminyltransferase (rxn06757): CMP-N-acetylneuraminate + CPD-19631 <=> CMP + H+ + GM1. EC 2.4.99.9; KEGG R04647, R06003; Rhea 48420, 48421, 48422, 48423; also called CMP-N-acetylneuraminate:alpha-N-acetylneuraminyl-2,3-beta-D-; galactoside alpha-2,8-N-acetylneuraminyltransferase
cytidine monophosphoacetylneuraminate-lactosylceramide alpha2,3- sialyltransferase (rxn17637): CMP-N-acetylneuraminate + Lactosyl-Ceramides <=> CMP + H+ + GM3. EC 2.4.99.9; MetaCyc 2.4.99.9-RXN; also called CMP-N-acetylneuraminate:beta-D-galactosyl-(1->4)-beta-D-glucosyl(1&harr,1)ceramide alpha-(2->3)-N-acetylneuraminyltransferase; CMP-N-acetylneuraminate:beta-D-galactosyl-(1->4)-beta-D-glucosyl-(1&harr,1)-ceramide alpha-(2->3)-N-acetylneuraminyltransferase; CMP-N-acetylneuraminate:lactosylceramide alpha-2,3-N-acetylneuraminyltransferase; CMP-acetylneuraminate-lactosylceramide-sialyltransferase
unnamed reaction (rxn40733): CMP-N-acetylneuraminate + Lc4Cer <=> CMP + H+ + sLc4Cer. EC 2.4.99.9; MetaCyc RXN-18309
CMP-N-acetylneuraminate:neolactotetraosylceramide alpha-2,3-sialyltransferase (rxn03180): CMP-N-acetylneuraminate + D-Galactosyl-1,4-N-acetyl-beta-D-glucosaminyl-1,3-beta-D-galactosyl- 1,4-beta-D-glucosylceramide <=> CMP + H+ + Neu5Ac-alpha2->3Gal-beta1->4GlcNAc-beta1->3Gal-beta1->4Glc-beta1- >1'Cer. EC 2.4.99.10; KEGG R04656; also called CMP-N-acetylneuraminate:neolactotetraosylceramide; alpha-2,3-sialyltransferase
SAT-3 (rxn17629): CMP-N-acetylneuraminate + Lactotetraosylceramides <=> CMP + H+ + ACETYLNEURAMINYL-23-BETA-D-GALACTOSYL-ET. EC 2.4.99.10; MetaCyc 2.4.99.10-RXN; also called CMP-N-acetylneuraminate:beta-D-galactosyl-(1->4)-N-acetyl-beta-D-glucosaminyl-(1->3)-beta-D-galactosyl-(1->4)-D-glucosyl(1<->1)ceramide alpha-(2->3)-sialyltransferase; CMP-N-acetylneuraminate:beta-D-galactosyl-(1->4)-N-acetyl-beta-D-glucosaminyl-(1->3)-beta-D-galactosyl-(1->4)-D-glucosyl-(1<->1)-ceramide alpha-(2->3)-sialyltransferase; CMP-N-acetylneuraminate:neolactotetraosylceramide alpha-2,3-sialyltransferase; cytidine monophosphoacetylneuraminate-neolactotetraosylceramide sialyltransferase
2.4.99.10-RXN.e (rxn37931): CMP-N-acetylneuraminate + D-Galactosyl-1,4-N-acetyl-beta-D-glucosaminyl-1,3-beta-D-galactosyl- 1,4-beta-D-glucosylceramide <=> CMP + H+ + ACETYLNEURAMINYL-23-BETA-D-GALACTOSYL-ET. EC 2.4.99.10; MetaCyc 2.4.99.10-RXN
2.4.99.10-RXN.g (rxn37932): CMP-N-acetylneuraminate + D-Galactosyl-1,4-N-acetyl-beta-D-glucosaminyl-1,3-beta-D-galactosyl- 1,4-beta-D-glucosylceramide <=> CMP + H+ + ACETYLNEURAMINYL-23-BETA-D-GALACTOSYL-ET. EC 2.4.99.10; MetaCyc 2.4.99.10-RXN; obsolete duplicate of rxn37931
CMP-N-acetylneuraminate:lactosylceramide alpha-2,6-N-acetylneuraminyltransferase (rxn02493): CMP-N-acetylneuraminate + LacCer <=> CMP + H+ + Neu5Ac-alpha2->6Gal-beta1->4Glc-beta1->1'Cer. EC 2.4.99.11; KEGG R03489; Rhea 21552, 21553, 21554, 21555; also called CMP-N-acetylneuraminate:lactosylceramide; alpha-2,6-N-acetylneuraminyltransferase
CMP-N-acetylneuraminate:lactosylceramide alpha-2,3-N-acetylneuraminyltransferase (rxn06393): CMP-N-acetylneuraminate + LacCer <=> CMP + H+ + GM3. EC 2.4.99.11, 2.4.99.9; KEGG R03488, R05937, R06121; Rhea 18417, 18418, 18419, 18420; also called CMP-N-acetylneuraminate:lactosylceramide; CMP-N-acetylneuraminate:lactosylceramide alpha-2,6-N-acetylneuraminyltransferase; alpha-2,3-N-acetylneuraminyltransferase
CMP-sialic acid:lactosylceramide sialyltransferase (rxn17630): CMP-N-acetylneuraminate + Lactosyl-Ceramides <=> CMP + H+ + Neu5Ac-alpha2->6Gal-beta1->4Glc-beta1->1'Cer. EC 2.4.99.11; MetaCyc 2.4.99.11-RXN; also called CMP-N-acetylneuraminate:beta-D-galactosyl-(1->4)-beta-D-glucosyl(1&harr,1)ceramide alpha-(2->6)-N-acetylneuraminyltransferase; CMP-N-acetylneuraminate:beta-D-galactosyl-(1->4)-beta-D-glucosyl-(1&harr,1)-ceramide alpha-(2->6)-N-acetylneuraminyltransferase; CMP-N-acetylneuraminate:lactosylceramide alpha-2,6-N-acetylneuraminyltransferase; CMP-N-acetylneuraminic acid:lactosylceramide sialyltransferase
CMP-3-deoxy-D-manno-oct-2-ulosonate:lipid IVA 3-deoxy-D-manno-oct-2-ulosonate transferase (rxn03182): CMP-KDO + Lipid IV(A) => CMP + H+ + KDO-lipid IV(A). EC 2.4.99.12; KEGG R04658; MetaCyc KDOTRANS-RXN; BiGG MOAT; Rhea 28066, 28067, 28068, 28069; also called 3-deoxy-D-manno-oct-2-ulosonic acid transferase; 3-deoxy-D-manno-octulosonic acid transferase; 3-deoxy-d-manno-2-octulosonate transferase; 3-deoxy-manno-octulosonic acid transferase
CMP-3-deoxy-D-manno-oct-2-ulosonate:(KDO)-lipid IVA 3-deoxy-D-manno-oct-2-ulosonate transferase (rxn03439): CMP-KDO + KDO-lipid IV(A) => CMP + H+ + kdo2-lipid iva. EC 2.4.99.13; KEGG R05074, R06285; MetaCyc KDOTRANS2-RXN; BiGG MOAT2; Rhea 28062, 28063, 28064, 28065; also called (KDO)-lipid IVA 3-deoxy-D-manno-octulosonic acid transferase; 3-deoxy-D-manno-oct-2-ulosonic acid transferase; 3-deoxy-D-manno-octulosonic acid transferase; 3-deoxy-manno-octulosonic acid transferase
CMP-3-deoxy-D-manno-oct-2-ulosonate:(KDO)2-lipid IVA 3-deoxy-D-manno-oct-2-ulosonate transferase [(2->8) glycosidic bond-forming] (rxn16607): CMP-KDO + kdo2-lipid iva => CMP + H+ + alpha-Kdo-(2->8)-alpha-Kdo-(2->4)-alpha-Kdo-(2->6)-lipid IVA. EC 2.4.99.14; KEGG R09763, R09764; MetaCyc RXN-11323; Rhea 28154, 28155, 28156, 28157; also called (KDO)2-lipid IVA (2-8) 3-deoxy-D-manno-octulosonic acid transferase; 3-deoxy-D-manno-oct-2-ulosonic acid transferase; 3-deoxy-manno-octulosonic acid transferase; KDO transferase
CMP-3-deoxy-D-manno-oct-2-ulosonate:(KDO)3-lipid IVA 3-deoxy-D-manno-oct-2-ulosonate transferase [(2->4) glycosidic bond-forming] (rxn16608): CMP-KDO + alpha-Kdo-(2->8)-alpha-Kdo-(2->4)-alpha-Kdo-(2->6)-lipid IVA => CMP + H+ + alpha-Kdo-(2->8)-[alpha-Kdo-(2->4)]-alpha-Kdo-(2->4)-alpha-Kdo-(2->6)-lipid IVA. EC 2.4.99.15; KEGG R09765; MetaCyc RXN-11327; Rhea 28158, 28159, 28160, 28161; also called (KDO)3-lipid IVA (2-4) 3-deoxy-D-manno-octulosonic acid transferase; 3-deoxy-D-manno-oct-2-ulosonic acid transferase; 3-deoxy-manno-octulosonic acid transferase; KDO transferase
(KDO)3-lipid IVA (2->4) 3-deoxy-D-manno-octulosonic acid transferase (rxn21638): CMP-KDO + kdo2-lipid iva => CMP + H+ + alpha-Kdo-(2->4)-alpha-Kdo-(2->4)-alpha-Kdo-(2->6)-lipid IVA. EC 2.4.99.15; MetaCyc RXN-11326; Rhea 46484, 46485, 46486, 46487
alpha-maltose 1-phosphate:(1->4)-alpha-D-glucan 4-alpha-D-maltosyltransferase (rxn16840): alpha-Maltose 1-phosphate <=> Phosphate + 2 Amylose. EC 2.4.99.16; KEGG R09994; not balanced as written (MI:R:4)
starch synthase (maltosyl-transferring) (rxn23328): Phosphate => alpha-Maltose 1-phosphate. EC 2.4.99.16; dG'0 -126.7 +/- 1.8 kcal/mol (dGPredictor); MetaCyc RXN-13028; not balanced as written (MI:C:-12/H:-20/O:-10)
unnamed reaction (rxn42557): (N-acetylgalactosaminyl)2-(glucosaminyl)N-acetylgalactosaminyl-(N-acetylgalactosaminyl)2- N,N'-diacetylbacillosaminyl-diphospho-di-trans,octa-cis-undecaprenol + Protein-L-Asparagine <=> H+ + tritrans,heptacis-Undecaprenyl diphosphate + Protein-heptasaccharide-L-asn. EC 2.4.99.19; MetaCyc RXN-13280
NADP+:nicotinate ADP-ribosyltransferase (rxn39259): NADP + Niacin <=> Nicotinamide + NAADP. EC 2.4.99.20; KEGG R00119; MetaCyc RXN-13973; Rhea 38599, 38600, 38601, 38602
unnamed reaction (rxn43692): Protein-L-Asparagine + Archaeal-dolichyl-phosphooligosaccharide <=> H+ + Glycoprotein-Asn-oligosaccharides + CPD-18234. EC 2.4.99.21; MetaCyc RXN-16904